Organism: Caenorhabditis elegans

Sub-pathway: (S)-3-hydroxy-3-methylglutaryl-CoA from 3-isovaleryl-CoA
Step 1 of 3: Probable acyl-CoA dehydrogenase 6, gene acdh-6, UniProt P34275, EC 1.3.8.4
  3-methylbutanoyl-CoA + oxidized [electron-transfer flavoprotein] + H(+) = 3-methylbut-2-enoyl-CoA + reduced [electron-transfer flavoprotein] [RHEA:12276]
  Cofactors: FAD
Step 2 of 3: Probable methylcrotonoyl-CoA carboxylase beta chain, mitochondrial, gene mccc-2, UniProt P34385, EC 6.4.1.4
  3-methylbut-2-enoyl-CoA + hydrogencarbonate + ATP = 3-methyl-(2E)-glutaconyl-CoA + ADP + phosphate + H(+) [RHEA:13589]
  Location: Mitochondrion matrix
  Function: Carboxyltransferase subunit of the 3-methylcrotonyl-CoA carboxylase, an enzyme that catalyzes the conversion of 3-methylcrotonyl-CoA to 3-methylglutaconyl-CoA, a critical step for leucine and isovaleric acid catabolism.
  Evidence for the pathway: by similarity

Pathway: L-leucine degradation (amino-acid degradation) in Caenorhabditis elegans.
